AseR regulon
Bacillus halodurans C-125, RegPrecise 3

Biological process: Arsenic resistance
Effector: Arsenite
Regulator family: ArsR
Regulator locus tag: BH3000
Regulog: AseR - Bacillales
Regulator type: Transcription factor
Regulation mode: repressor
Size: 3 genes in 1 operons
Method: comparative genomics reconstruction; positions are relative to the first gene's start codon

Regulated operons:
Operon aseR-aseA-arsC
  Site: TATATAAGTATATGTTTATATA at -55 (score 7.2)
  aseR (BH3000): Transcriptional regulator of arsenic resistance, ArsR family
  aseA (BH2999): Arsenic efflux pump protein
  arsC (BH2998): Arsenate reductase (EC 1.20.4.1)
